Complex: Heterotrimeric G protein complex (GNAI1, GNB4, GNG10)
Species: Homo sapiens
Database: CORUM
Synonyms: GNAI1-GNB4-GNG10 complex; G protein alpha-beta-gamma trimer; G-protein alphai1-beta4-gamma10 complex
Functions: heterotrimeric G-protein complex; signal transduction; regulation of G protein-coupled receptor signaling pathway
Cell line: Sf9 cells
Purification: coimmunoprecipitation
Reference: PMID 25733868

Subunits (3):
- GNG10 (G protein subunit gamma 10): Guanine nucleotide-binding protein G(I)/G(S)/G(O) subunit gamma-10
- GNAI1 (G protein subunit alpha i1): Guanine nucleotide-binding protein G(i) subunit alpha-1
- GNB4 (G protein subunit beta 4): Guanine nucleotide-binding protein subunit beta-4
